Pathway: siroheme biosynthesis
Organism: Methylobacillus flagellatus (strain ATCC 51484 / DSM 6875 / VKM B-1610 / KT)

Class: Porphyrin-containing compound metabolism

Sub-pathway: precorrin-2 from uroporphyrinogen III
Step 1 of 1: Siroheme synthase, gene cysG (Mfla_0652), UniProt Q1H3L5, EC 2.1.1.107, 1.3.1.76, 4.99.1.4
  uroporphyrinogen III + 2 S-adenosyl-L-methionine = precorrin-2 + 2 S-adenosyl-L-homocysteine + H(+) [RHEA:32459]
  precorrin-2 + NAD(+) = sirohydrochlorin + NADH + 2 H(+) [RHEA:15613]
  siroheme + 2 H(+) = sirohydrochlorin + Fe(2+) [RHEA:24360]
  Function: Multifunctional enzyme that catalyzes the SAM-dependent methylations of uroporphyrinogen III at position C-2 and C-7 to form precorrin-2 via precorrin-1. Then it catalyzes the NAD-dependent ring dehydrogenation of precorrin-2 to yield sirohydrochlorin. Finally, it catalyzes the ferrochelation of sirohydrochlorin to yield siroheme.
  Evidence for the pathway: by sequence model

Sub-pathway: sirohydrochlorin from precorrin-2
Step 1 of 1: Siroheme synthase, gene cysG (Mfla_0652), UniProt Q1H3L5, EC 2.1.1.107, 1.3.1.76, 4.99.1.4
  uroporphyrinogen III + 2 S-adenosyl-L-methionine = precorrin-2 + 2 S-adenosyl-L-homocysteine + H(+) [RHEA:32459]
  precorrin-2 + NAD(+) = sirohydrochlorin + NADH + 2 H(+) [RHEA:15613]
  siroheme + 2 H(+) = sirohydrochlorin + Fe(2+) [RHEA:24360]
  Evidence for the pathway: by sequence model

Sub-pathway: siroheme from sirohydrochlorin
Step 1 of 1: Siroheme synthase, gene cysG (Mfla_0652), UniProt Q1H3L5, EC 2.1.1.107, 1.3.1.76, 4.99.1.4
  uroporphyrinogen III + 2 S-adenosyl-L-methionine = precorrin-2 + 2 S-adenosyl-L-homocysteine + H(+) [RHEA:32459]
  precorrin-2 + NAD(+) = sirohydrochlorin + NADH + 2 H(+) [RHEA:15613]
  siroheme + 2 H(+) = sirohydrochlorin + Fe(2+) [RHEA:24360]
  Function: Multifunctional enzyme that catalyzes the SAM-dependent methylations of uroporphyrinogen III at position C-2 and C-7 to form precorrin-2 via precorrin-1. Then it catalyzes the NAD-dependent ring dehydrogenation of precorrin-2 to yield sirohydrochlorin. Finally, it catalyzes the ferrochelation of sirohydrochlorin to yield siroheme.
  Evidence for the pathway: by sequence model
